Cholestane derivatives

SwissLipids class SLM:000501225.
Parent class: Steroids and derivatives
ChEBI: CHEBI:50401
Subclasses: Seco-cholestanes; Cholestane sterols; Cholestane esters; Cholestane acids
Lipid structures in the class: 1